Pathway figure: Plasma Oxylipins and Their Precursors Are Strongly Associated with COVID-19 Severity and with Immune Response Markers
Paper: Plasma Oxylipins and Their Precursors Are Strongly Associated with COVID-19 Severity and with Immune Response Markers. Naama Karu, et al. Metabolites. 2022 Jul;12(7):619. PMC9319897, F5
Text mining of the figure suggests these Homo sapiens genes: CCL2, IL6, CRP, IL18, IL1B, GLA, LOX, CXCL10, IL7, CCL17

Caption: Biochemical pathway map incorporating differential analysis of metabolites (in boxes), combining the results of ICU vs. ward analysis (background colour) with the paired analysis of ward patients’ recovery status (frame colour). Correlation of metabolites with immune parameters (in ovals) is indicated by blue (positive) or red (negative) dashed lines. In a metabolite name, x and y denote various isomers, as depicted in the results of the study (see for complete results). Enzymes are in ovals over reaction arrows. Acetylated COX acts similarly to the corresponding LOX. COX, cyclooxygenase; cPLA2, cytosolic calcium-dependent PLA2 (high selectivity to AA-containing phospholipids); iPF2a, 8,12-iPF2-alpha IV; iPLA2, cytosolic calcium-independent PLA2; PGS, prostaglandin synthases; sEH, soluble epoxide hydrolase; sPLA2, secretory PLA2; TXS, thromboxane synthases. The figure was created with BioRender.com.
